Organism: Gallus gallus (Chicken)

Member: Steroid 17-alpha-hydroxylase/17,20 lyase, gene CYP17A1, UniProt P12394, EC 1.14.14.19, 1.14.14.32
  a C21-steroid + reduced [NADPH--hemoprotein reductase] + O2 = a 17alpha-hydroxy-C21-steroid + oxidized [NADPH--hemoprotein reductase] + H2O + H(+) [RHEA:65760]
  17alpha-hydroxyprogesterone + reduced [NADPH--hemoprotein reductase] + O2 = androst-4-ene-3,17-dione + acetate + oxidized [NADPH--hemoprotein reductase] + H2O + 2 H(+) [RHEA:14753]
  17alpha-hydroxypregnenolone + reduced [NADPH--hemoprotein reductase] + O2 = 3beta-hydroxyandrost-5-en-17-one + acetate + oxidized [NADPH--hemoprotein reductase] + H2O + 2 H(+) [RHEA:50244]
  Cofactors: heme
  Location: Membrane
  Function: Conversion of pregnenolone and progesterone to their 17-alpha-hydroxylated products and subsequently to dehydroepiandrosterone (DHEA) and androstenedione. Catalyzes both the 17-alpha-hydroxylation and the 17,20-lyase reaction.

Pathway: steroid biosynthesis (lipid metabolism) in Gallus gallus (Chicken).
